HNMT: innate immunity interactions
Curated in InnateDB. Organism: Homo sapiens.

HNMT interacts with CAMK2D (physical association). two hybrid, PMID 21988832